Organism: Homo sapiens
Assembly: Heterodimer

Components:
1. magnesium(2+) (CHEBI:18420), 1 copy
2. SUCLG1 (Succinate--CoA ligase [ADP/GDP-forming] subunit alpha, mitochondrial, UniProt P53597), 1 copy
3. SUCLG2 (Succinate--CoA ligase [GDP-forming] subunit beta, mitochondrial, UniProt Q96I99), 1 copy

Disease: Fatal infantile lactic acidosis with methylmalonic aciduria [Orphanet:17] a severe disorder due to mitochondrial dysfunction. It is characterized by infantile onset of hypotonia, lactic acidosis, severe psychomotor retardation, progressive neurologic deterioration, and excretion of methylmalonic acid.
EC: 6.2.1.4
Rhea reactions: RHEA:17661
Reactome: R-HSA-156627
PDB structures: 6wcv
Evidence: physical interaction evidence used in manual assertion (ECO:0000353); intact:EBI-26300960
References: PMID 32627745

Complex: Mitochondrial succinyl-CoA synthetase complex, GTP-specific variant
Complex Portal accession: CPX-6175
Also called: Succinate-CoA ligase [GDP-forming] complex

Catalyzes the reversible phosphorylation/dephosphorylation of Succinyl-CoA. Couples the hydrolysis of succinyl-CoA to the synthesis of GTP in the citric acid cycle (TCA) and thus represents the only step of substrate-level phosphorylation in the TCA .

Properties: SUCLG2 provides the nucleotide specificity of the enzyme and binds the substrate succinate. The nucleotide binding sites lies in the NTP-grasp fold of the amino terminal of SUCLG2 which adopts a closed conformation when GTP is bound. The Co-A binding site is in the amino-terminal of SUCLG1 with the thioester moiety of CoA extending towards the active site histidine residue. The catalytic histidine residue is phosphorylated during catalysis.

Gene Ontology: succinate-CoA ligase (GDP-forming) activity (GO:0004776); GTP binding (GO:0005525); mitochondrion (GO:0005739); tricarboxylic acid cycle (GO:0006099); succinyl-CoA catabolic process (GO:1901289); succinate-CoA ligase complex (GDP-forming) (GO:0045244)